ZYG11A
Organism: Homo sapiens
Identifier: Q6WRX3
Protein name: Protein zyg-11 homolog A

Regulation collected from pathway and interaction resources:
1. AR (Androgen receptor) regulates transcription of ZYG11A [HTRIdb; PMID 20610535]

Intercellular roles and location: intracellular